MNXR134742: reaction in the MetaNetX namespace

Reaction: 3-Amino-4,7-dihydroxy-8-chlorocoumarin = 3-amino-4,7-dihydroxycoumarin + chloride
Not balanced or not checked.
Compounds:
- 3-Amino-4,7-dihydroxy-8-chlorocoumarin (MNXM5512; chebi:31105), C9H6ClNO4, charge 0, SMILES NC1=C(O)C2=CC=C(O)C(Cl)=C2OC1=O
- 3-amino-4,7-dihydroxycoumarin (MNXM6084; chebi:74156), C9H6NO4, charge -1, SMILES NC1=C(O)C2=CC=C([O-])C=C2OC1=O
- chloride (MNXM735978; chebi:17996), Cl, charge -1, SMILES [Cl-]

The same reaction in each source database:
- ModelSEED rxn04583: Cl- + 3-Amino-4,7-dihydroxycoumarin = 2 H+ + 3-Amino-4,7-dihydroxy-8-chlorocoumarin
